MNXR142927: Amylose (n=300 repeat units, alpha-1,4-glc) exchange

Reaction: Amylose (n=300 repeat units, alpha-1,4-glc) [side 1] = Amylose (n=300 repeat units, alpha-1,4-glc) [side 2]
Mass and charge balanced. Transport between compartments.
Compounds:
- Amylose (n=300 repeat units, alpha-1,4-glc) (MNXM148049; biggM:amylose300)

The same reaction in each source database:
- BiGG EX_amylose300_e (Amylose (n=300 repeat units, alpha-1,4-glc) exchange): Amylose (n=300 repeat units, alpha-1,4-glc) [model boundary] = Amylose (n=300 repeat units, alpha-1,4-glc) [extracellular]
